Candidate Drosophila melanogaster genes, from OCR of the figure and alias matching: ras, Raf, S6k, Low

Caption: Models to explain the AD series of compounds in dRetMEN2B transgenic flies. Pathway components blocked by inhibitors have been boxed, with resulting flux indicated by orange lines and arrows, and the incoherent feed-forward (i.f.f.) loop highlighted in blue. Grey dashed lines indicate loss of dTor inhibition. Targets in black boxes contribute to efficacy whereas inhibition of the anti-target dTor (red) leads to hyperactivation of the Ras pathway, causing high toxicity in the MEN2 model. The polypharmacological profile of AD80 best addresses the three key pathways, providing high drug efficacy and optimal therapeutic index.
Paper: Chemical genetic discovery of targets and anti-targets for cancer polypharmacology. Arvin C. Dar, et al. Nature. ;486(7401):80-84. PMC3703503, Figure 5
Pathway figure: Chemical genetic discovery of targets and anti-targets for cancer polypharmacology
